# ERCC6 mutation
KEGG variant 2074v1, Homo sapiens
Type: Loss of function
Gene: ERCC6  DNA excision repair protein ERCC-6 isoform 2

## Variations
mutations; OmimVar: 609413

## Networks
Nucleotide excision repair (nt06502)

## Diseases
Cockayne syndrome (H00076)
UV-sensitive syndrome (H02131)
Cerebro-oculo-facio-skeletal syndrome (H02570)

## References
Mallery DL et al. Molecular analysis of mutations in the CSB (ERCC6) gene in patients with Cockayne syndrome. Am J Hum Genet 62:77-85 (1998) PMID:9443879
Jaakkola E et al. ERCC6 founder mutation identified in Finnish patients with COFS syndrome. Clin Genet 78:541-7 (2010) doi:10.1111/j.1399-0004.2010.01424.x
